Lactosylceramide sulfate
KEGG compound C03405
Also called: SM3

[Properties]
Formula: C31H56NO16SR

[Reactions]
3'-Phosphoadenylyl sulfate + Lactosylceramide <=> Adenosine 3',5'-bisphosphate + Lactosylceramide sulfate (R12960, EC 2.8.2.11)
Lactosylceramide sulfate + H2O <=> Lactosylceramide + Sulfate (R12961, EC 3.1.6.8)
UDP-N-acetyl-D-galactosamine + Lactosylceramide sulfate <=> UDP + Gangliotriaosylceramide-II3 sulfate (R12962, EC 2.4.1.92)
Gangliotriaosylceramide-II3 sulfate + H2O <=> Lactosylceramide sulfate + N-Acetyl-D-galactosamine (R12963, EC 3.2.1.52)

[Pathways]
Sphingolipid metabolism (map00600)
Metabolic pathways (map01100)

[Classification]
Lipids > SP  Sphingolipids > SP06 Acidic glycosphingolipids > SP0602 Sulfoglycosphingolipids (sulfatides)

[Comment]
Same as: G10258

[Cross-references]
PubChem: 6234
ChEBI: 37986
LIPIDMAPS: LMSP0602AA00
